# Plocamene C
KEGG compound C17109

Properties
  Formula: C10H14BrCl3
  Exact mass: 317.9344
  Mol weight: 320.48

Cross-references
  CAS: 57566-88-8
  PubChem: 96023582
  KNApSAcK: C00010463
  NIKKAJI: J40.892A
